Enzyme: scytalidopepsin B
EC 3.4.23.32
Class: Hydrolases > Acting on peptide bonds (peptidases) > Aspartic endopeptidases
Also called: Scytalidium aspartic proteinase B; Ganoderma lucidum carboxyl proteinase; Ganoderma lucidum aspartic proteinase; Scytalidium lignicolum aspartic proteinase B; SLB

Reaction:
  Hydrolysis of proteins with broad specificity, cleaving Phe24!Phe, but not Leu15-Tyr and Phe25-Tyr in the B chain of insulin

Comment:
  A second endopeptidase from Scytalidium lignicolum (see scytalidopepsin A) that is insensitive to pepstatin and methyl 2-diazoacetamidohexanoate. 1,2-Epoxy-3-(p-nitrophenoxy)propane reacts with Glu53, which replaces one of the aspartic residues at the active centre. One of the smallest aspartic endopeptidases active as the monomer, with Mr 22,000. Similarly inhibitor-resistant endopeptidases are found in the basidiomycetes Lentinus edodes [1] and Ganoderma lucidum [3], and in Polyporus tulipiferae [4], a second endopeptidase distinct from polyporopepsin, but these are of typical aspartic endopeptidase size, Mr about 36,000. Type example of peptidase family G1.

Orthologs:
  scytalidopepsin B (SGP, K20743)

History:
  EC 3.4.23.32 created 1992

References:
  Terashita T et al. Streptomyces pepsin inhibitor-insensitive carboxyl proteinase from Lentinus edodes. Agric Biol Chem 45:1937-1943 (1981)
  Maita T et al. Complete amino acid sequence of Scytalidium lignicolum acid protease B. J Biochem 95:465-75 (1984) PMID:6370989
  Terashita T et al. Streptomyces pepsin inhibitor-insensitive carboxyl proteinase from Ganoderma lucidum. Agric Biol Chem 48:1029-1035 (1984)
  Kobayashi H et al. Purification and characterization of a pepstatin-insensitive carboxyl proteinase from Polyporus tulipiferae (Irpex lacteus). Agric Biol Chem 49:2393-2397 (1985)
  Tsuru D et al. Isolation and amino acid sequence of a peptide containing an epoxide-reactive residue from the thermolysin-digest of Scytalidium lignicolum acid protease B. J Biochem (Tokyo) 99:1537-9 (1986) PMID:3519605
